# Methyltransferase-like protein 2B (gene METTL2B, UniProt Q6P1Q9, HMDBP11824)

Organism: Homo sapiens
EC: 2.1.1.-
Specific function: Probable methyltransferase (By similarity).

## Reactions
reaction R01159 (experimental data)
reaction R02671 (experimental data)
reaction R02912 (experimental data)
reaction R03943 (experimental data)
reaction R03955 (experimental data)
reaction R04939 (experimental data)
reaction R05657 (experimental data)
reaction R09177 (experimental data)
reaction R09180 (experimental data)

## Associated metabolites
L-Histidine; S-Adenosylmethionine; 3-Methylhistidine; S-Adenosylhomocysteine; 3-Hydroxyanthranilic acid; 3-Methoxyanthranilate; Serotonin; 5-Methyltetrahydrofolic acid; 5-Methoxytryptamine; Tetrahydrofolic acid; N-Methyltyramine; Hordenine; Xanthurenic acid; 8-Methoxykynurenate; Se-Adenosylselenomethionine; Se-Adenosylselenohomocysteine; 1-Hydroxyphenanthrene; 1-Methoxyphenanthrene; 1-Hydroxypyrene; 1-Methoxypyrene; 1-Hydroxy-6-methoxypyrene; 1,6-Dimethoxypyrene

## Pathways
Histidine metabolism (map00340); Tyrosine metabolism (map00350)

## Gene Ontology
Molecular function: methyltransferase activity